MNXR165197: ubiquinol oxidase (electrogenic, proton-motive force generating)

Reaction: 4 PMF [side 1] + 2 an electron-transfer quinol [side 1] + O2 [side 1] = 4 PMF [side 2] + 2 an electron-transfer quinone [side 1] + 2 H2O [side 1]
Mass and charge balanced. Transport between compartments.
Compounds:
- PMF (MNXM01; mnx:PMF), H, charge 1, SMILES [H+]
- an electron-transfer quinol (MNXM162252; metacycM:ETR-Quinols), C6H2O2*4, charge 0, SMILES [*]C1=C([*])C(O)=C([*])C([*])=C1O
- O2 (MNXM735438; chebi:15379), O2, charge 0, SMILES O=O
- an electron-transfer quinone (MNXM2824; metacycM:ETR-Quinones), C6O2*4, charge 0, SMILES [*]C1=C([*])C(=O)C([*])=C([*])C1=O
- H2O (WATER; mnx:WATER), H2O, charge 0, SMILES [H]O[H]
EC numbers: 7.1.1.7 (ubiquinol oxidase (electrogenic, proton-motive force generating))

The same reaction in each source database:
- MetaCyc RXN-20992: 2 an electron-transfer quinol [inside] + 4 H+ [inside] + dioxygen [inside] => 2 an electron-transfer quinone [inside] + 4 H+ [outside] + 2 H2O [inside]
